An enzyme

[Reaction]
  formate + an [oxidized hydrogenase] = CO2 + a [reduced hydrogenase]

[Reactions in KEGG]
  Formate + Oxidized hydrogenase <=> CO2 + Reduced hydrogenase (R09481)

[Substrates]
  formate; oxidized hydrogenase

[Products]
  CO2; reduced hydrogenase

This enzyme is formate dehydrogenase (hydrogenase).
EC 1.17.98.4
Class: Oxidoreductases > Acting on CH or CH2 groups > With other, known, physiological acceptors
Systematic name: formate:[oxidized hydrogenase] oxidoreductase
Also called: FDHH; FDH-H; FDH-O; formate dehydrogenase H; formate dehydrogenase O

[Comment]
  Formate dehydrogenase H is a cytoplasmic enzyme that oxidizes formate without oxygen transfer, transferring electrons to a hydrogenase. The two enzymes form the formate-hydrogen lyase complex [1]. The enzyme contains an [4Fe-4S] cluster, a selenocysteine residue and a molybdopterin cofactor [1].

[Orthologs]
  formate dehydrogenase (hydrogenase) / hydrogen-dependent carbon dioxide reductase (fdhF, K22015): E. coli fdhF

[History]
  EC 1.17.98.4 created 2010 as EC 1.1.99.33, transferred 2018 to EC 1.17.99.7, transferred 2020 to 1.17.98.4.

[References]
  Axley MJ et al. Escherichia coli formate-hydrogen lyase. Purification and properties of the selenium-dependent formate dehydrogenase component. J Biol Chem 265:18213-8 (1990) PMID:2211698
  Gladyshev VN et al. Characterization of crystalline formate dehydrogenase H from Escherichia coli. Stabilization, EPR spectroscopy, and preliminary crystallographic analysis. J Biol Chem 271:8095-100 (1996) PMID:8626495
  Khangulov SV et al. Selenium-containing formate dehydrogenase H from Escherichia coli: a molybdopterin enzyme that catalyzes formate oxidation without oxygen transfer. Biochemistry 37:3518-28 (1998) PMID:9521673
